Target: CFTR
Class: ion channel
Family: CFTR
Genes: human CFTR; mouse Cftr; rat Cftr

Ligands:
- Approved drug: capsaicin (activator, potentiation, non-selective; human)
- Approved drug: deutivacaftor (activator, potentiation; pEC50 6.6; human; PMID 28611092)
- Approved drug: elexacaftor (activator; pEC50 6.4-7.2; human; Correction; PMID 30334692)
- Approved drug: felodipine (activator, potentiation, non-selective; pKi 8.4; human; PMID 17452495)
- Approved drug: felodipine (activator, potentiation; pEC50 5.7; human; PMID 17452495)
- Approved drug: ivacaftor (activator, potentiation, non-selective; pEC50 9.3; human; PMID 31205003)
- Approved drug: ivacaftor (activator, potentiation, non-selective; pEC50 8.5; human; PMID 25441013)
- Approved drug: nimodipine (activator, potentiation, non-selective; human)
- Approved drug: tezacaftor (activator; pEC50 6.6; human; Correction)
- Approved drug: vanzacaftor (activator; human; Corrector; PMID 39756424)
- Approved drug: glibenclamide (channel blocker, pore blocker, non-selective; pKi 4.7; human; PMID 1281220)
- Approved drug: crofelemer (inhibitor, inhibition, selective; pIC50 5.2; human; PMID 19808995)
- Approved drug: lumacaftor (binding; pEC50 5.6; human; PMID 26561003)
- ABBV-3221 (activator, potentiation; human; A CFTR corrector compound that increases protein levels at the cell surface.; PMID 31749908, 36949202)
- CBIQ (activator, potentiation, non-selective; human)
- GLPG1837 (activator, potentiation; pEC50 6.6; human; PMID 29079713)
- GLPG2737 (activator; pEC50 6.2; human; Co-corrector; PMID 38527911)
- GLPG2737 (activator; pEC50 7.2; human; Co-corrector; PMID 38527911)
- NS004 (activator, potentiation, non-selective; human)
- UCCF-029 (activator, potentiation, non-selective; human)
- UCCF-339 (activator, potentiation, non-selective; human)
- UCCF-853 (activator, potentiation, non-selective; human)
- apigenin (activator, potentiation, non-selective; human)
- compound 16d [PMID: 36573286] (activator, activation; pEC50 7.6; human; PMID 36573286)
- genistein (activator, potentiation, non-selective; human)
- phenylglycine-01 (activator, potentiation, non-selective; human)
- sulfonamide-01 (activator, potentiation, non-selective; human)
- GlyH-101 (channel blocker, pore blocker, non-selective; pIC50 5.4; human; PMID 15277574)
- (R)-BPO-27 (inhibitor, inhibition; pIC50 8.4; human; PMID 23814642)
- CFTRinh-172 (inhibitor, inhibition, non-selective; pIC50 7.1; human; PMID 39107303)
- GaTx1 (inhibitor, inhibition, non-selective; pIC50 7.0; human; PMID 17951250)
- bamocaftor (binding; pEC50 7.5; human; PMID 30334693)
- icenticaftor (potentiation; pEC50 7.3; human; PMID 34028270)